PMEL
Type: protein
Organism: Homo sapiens
Identifier: P40967
Protein name: Melanocyte protein PMEL

Curated causal relations that act on it:
1. MITF (Microphthalmia-associated transcription factor) increases the expression of PMEL by transcriptional regulation (indirect).
  Evidence (PMID 12819038; Homo sapiens): The results of the present work demonstrate that the essential melanocyte-specific transcription factor MITF regulates expression of the genes encoding the melanoma tumor markers MLANA and SILV. MITF up- or down-regulation is seen to correspondingly modulate expression of MLANA and SILV in parallel directions, at both mRNA and protein levels.